Participants:
- (4Z,7Z,10Z,13Z,16Z,19Z)-docosahexaenoate: CHEBI:77016; formula C22H31O2, charge -1; SMILES CC/C=C\C/C=C\C/C=C\C/C=C\C/C=C\C/C=C\CCC(=O)[O-]
- reduced [NADPH--hemoprotein reductase]: GENERIC:11964; reactive part FMNH2 (CHEBI:57618)
- O2 [dioxygen]: CHEBI:15379; formula O2, charge 0; SMILES O=O
- 13,14-epoxy-(4Z,7Z,10Z,16Z,19Z)-docosapentaenoate [(4Z,7Z,10Z,16Z,19Z)-13,14-epoxydocosapentaenoate]: CHEBI:133933; formula C22H31O3, charge -1; SMILES CC/C=C\C/C=C\CC1OC1C/C=C\C/C=C\C/C=C\CCC(=O)[O-]
- oxidized [NADPH--hemoprotein reductase]: GENERIC:11965; reactive part FMN (CHEBI:58210)
- H2O [water]: CHEBI:15377; formula H2O, charge 0; SMILES O
- H(+) [hydron]: CHEBI:15378; formula H, charge 1; SMILES [H+]
Reaction SMILES (left to right): CC/C=C\C/C=C\C/C=C\C/C=C\C/C=C\C/C=C\CCC(=O)[O-].CC1=C(C)C=C2C(=C1)NC1=C(NC(=O)NC1=O)N2C[C@H](O)[C@H](O)[C@H](O)COP(=O)([O-])[O-].O=O>>CC/C=C\C/C=C\CC1OC1C/C=C\C/C=C\C/C=C\CCC(=O)[O-].CC1=C(C)C=C2C(=C1)/N=C1/C(=O)[N-]C(=O)N=C1N2C[C@H](O)[C@H](O)[C@H](O)COP(=O)([O-])[O-].[H]O[H].[H+]
Status: approved, chemically balanced.

Enzymes curated in Swiss-Prot (2 proteins, 1 organisms):
- Homo sapiens (Human): CYP4F8, Cytochrome P450 4F8 (P98187; physiological direction left-to-right; experimental; PMID:16112640); CYP4F12, Cytochrome P450 4F12 (Q9HCS2; physiological direction left-to-right; experimental; PMID:16112640)

Literature: PMID:16112640

These participants make up RHEA:51088: (4Z,7Z,10Z,13Z,16Z,19Z)-docosahexaenoate + reduced [NADPH--hemoprotein reductase] + O2 = 13,14-epoxy-(4Z,7Z,10Z,16Z,19Z)-docosapentaenoate + oxidized [NADPH--hemoprotein reductase] + H2O + H(+)
